Organism: Citrifermentans bemidjiense (strain ATCC BAA-1014 / DSM 16622 / JCM 12645 / Bem) (Geobacter bemidjiensis)

Sub-pathway: phosphatidylethanolamine from CDP-diacylglycerol
Step 2 of 2: Phosphatidylserine decarboxylase proenzyme, gene psd (Gbem_2744), UniProt B5EHU9, EC 4.1.1.65
  a 1,2-diacyl-sn-glycero-3-phospho-L-serine + H(+) = a 1,2-diacyl-sn-glycero-3-phosphoethanolamine + CO2 [RHEA:20828]
  Cofactors: pyruvate
  Location: Cell membrane; Peripheral membrane protein
  Function: Catalyzes the formation of phosphatidylethanolamine (PtdEtn) from phosphatidylserine (PtdSer).
  Evidence for the pathway: by sequence model

Pathway: phosphatidylethanolamine biosynthesis (phospholipid metabolism) in Citrifermentans bemidjiense (strain ATCC BAA-1014 / DSM 16622 / JCM 12645 / Bem) (Geobacter bemidjiensis).
